Organism: multiple species (generic pathway)

Steps (the source gives no order; links and order are inferred where one step's product is used by another):

Step 1: State transition
Equation: AMP + H2O + H+ → NH4 + + Inosine-5'-phosphate
Catalysed by: 5'-AMP Deaminase
Where:
  5'-AMP Deaminase: family of Homo sapiens AMPD3; Arabidopsis thaliana AMPD; Bos taurus AMPD3; Canis lupus familiaris AMPD3; Dictyostelium discoideum amdA; Leishmania major LMJF_13_0980; Macaca mulatta AMPD3; Monodelphis domestica AMPD3; Mus musculus Ampd3; Pan troglodytes AMPD3; Rattus norvegicus Ampd3; Saccharomyces cerevisiae S288C AMD1
Leads to: step 2

Step 2: State transition
Equation: H2O + Inosine-5'-phosphate → Inosine + Pi
Catalysed by: 5'-Nucleotidase
Where:
  5'-Nucleotidase: family of Homo sapiens NT5E; Macaca mulatta NT5E; Mus musculus Nt5e; Pan troglodytes NT5E; Rattus norvegicus Nt5e
Leads to: step 3

Step 3: State transition
Equation: Inosine + Pi → Ribose 1-Phosphate + Hypoxanthine
Catalysed by: Nucleoside Phosphorylase
Where:
  Nucleoside Phosphorylase: family of Bos taurus PNP; Mus musculus Pnp2, Pnp; Pseudomonas aeruginosa PAO1 PA3004
Leads to: step 4

Step 4: State transition
Equation: Hypoxanthine + H2O + O2 → 2H+ + O2 - + Xanthine
Catalysed by: Xanthine Oxidase
Where:
  Xanthine Oxidase: family of Homo sapiens XDH; Aspergillus nidulans FGSC A4 hxA; Bos taurus XDH; Drosophila melanogaster ry; Gallus gallus XDH; Macaca mulatta XDH; Mus musculus Xdh; Pan troglodytes XDH; Rattus norvegicus Xdh
Leads to: step 8

Step 5: State transition
Equation: H2O + GMP → Pi + Guanosine
Catalysed by: 5'-Nucleotidase
Leads to: step 6

Step 6: State transition
Equation: Pi + Guanosine → Ribose 1-Phosphate + Guanine
Catalysed by: Nucleoside Phosphorylase
Leads to: step 7

Step 7: State transition
Equation: H2O + H+ + Guanine → NH4 + + Xanthine
Catalysed by: Guanine Deaminase
Where:
  Guanine Deaminase: family of Homo sapiens GDA; Mus musculus Gda; Neurospora crassa OR74A NCU09621; Pan troglodytes GDA; Pseudomonas aeruginosa PAO1 PA0134, PA1521; Rattus norvegicus Gda
Leads to: step 8

Step 8: State transition
Equation: H2O + O2 + Xanthine → Urate + 2H+ + O2 -
Catalysed by: Xanthine Oxidase
Leads to: step 9

Step 9: State transition
Equation: Urate + O2 - → Allantoin + CO2

Genes (4): AMPD3, GDA, NT5E, XDH

These steps make up the pathway: Purine metabolism
PANTHER Pathway P02769

The pattern of breakdown is very different for the two types of nucletide bases, purines and pyrimidines. In the case of pyrimidines the ring is reduced and then opened, and with the exception
of beta-alanine the nitrogen is removed by deamination and transamination as ammonia, which must ultimately be converted into urea. However, in the case of purines only the amino nitrogen outside the ring is removed as ammonia. The purine ring itself is oxidized to uric acid by xanthine oxidase and excreted. In humans and primates, the conversion of urate to allantoin occurs non-enzymatically by interaction with oxygen free radicals.
Reference: Biochemiscal Pathways - An Atlas of Biochemistry and Molecular Biology Edited by Gerhard Michal
Reference: Color Atlas of Biochemistry by Jan Koolman and Klaus-Heinrich Rohm
Reference: Human Metabolism by Ramsey Bronk